Transaldolase B (Transaldolase, tal, UniProt A6V3U3)

Organism: Pseudomonas paraeruginosa PA7
EC: 2.2.1.2
Copies in the complex: 2

Function
Transaldolase is important for the balance of metabolites in the pentose-phosphate pathway.